Organism: Mus musculus
Source: CORUM 5.0

Subunits:
Nphp1
Nphp4
Rpgrip1l

Complex: Nphp1-Nphp4-Rpgrip1l complex